Ortholog: glucosylceramidase
KEGG ortholog K01201
Symbol: GBA, srfJ
EC: 3.2.1.45

Reactions catalysed:
  Glucosylceramide + H2O <=> D-Glucose + N-Acylsphingosine (R01498)
  D-Glucosylsphingosine + H2O <=> D-Glucose + Sphingosine (R13178)

Pathways:
  Other glycan degradation (map00511)
  Sphingolipid metabolism (map00600)
  Metabolic pathways (map01100)
  Lysosome (map04142)
  Cornified envelope formation (map04382)

Diseases:
  Lewy body dementia (LBD) (H00066)
  Gaucher disease (H00126)
  Sphingolipidosis (H00423)

Functional classification:
  Enzymes > 3. Hydrolases > 3.2  Glycosylases > 3.2.1  Glycosidases, i.e. enzymes that hydrolyse O- and S-glycosyl compounds > 3.2.1.45  glucosylceramidase

Genes in model organisms:
  Homo sapiens (human): GBA1
  Mus musculus (house mouse): Gba1
  Drosophila melanogaster (fruit fly): Gba1a, Gba1b
  Caenorhabditis elegans (nematode): gba-1, gba-2, gba-3, gba-4
  Rattus norvegicus (rat): Gba1
  Danio rerio (zebrafish): gba1

Cross-references:
  GO: 0004348
  CAZy: GH30

References:
  Tsuji S et al. Nucleotide sequence of cDNA containing the complete coding sequence for human lysosomal glucocerebrosidase. J Biol Chem 261:50-3 (1986) PMID:3001061
